CXCL5 promotes gastric cancer metastasis by inducing epithelial-mesenchymal transition and activating neutrophils
CXCL5 promotes gastric cancer metastasis by inducing epithelial-mesenchymal transition and activating neutrophils. Zheying Mao, et al. Oncogenesis. 2020 Jul;9(7):63. PMC7338464, Fig. 7

High level of CXCL5 in tumor microenvironment promotes GC metastasis by enhancing GC cell migration and invasion through the induction of EMT. CXCL5 exerts these effects by two mechanisms: (1) CXCL5 directly activates ERK signaling pathway in GC cells to upregulate Snail expression; (2) CXCL5 induces pro-tumor activation of neutrophils via ERK and p38 signaling pathways, which leads to the release of increased levels of inflammatory factors (e.g, IL-6 and IL-23), subsequently enhancing the metastatic potential of gastric cancer cells.

Possible Homo sapiens genes, matched automatically to the figure's text: CXCL5, GC, CDH1, CDH2
